Enzyme: CDK7
Species: Mus musculus
Database: iPTMnet
Note: the organism is that of the substrates

Substrates (phosphorylation sites) (2):
- Cilk1 (ciliogenesis associated kinase 1): T157 (UniProt); PMID 15988018
- Rara (retinoic acid receptor, alpha): S77 (UniProt); PMID 19078967
